Organism: Escherichia coli K-12 MG1655
Source: EcoCyc 27.1

Reaction steps:
1. pyruvate + coenzyme A <=> formate + acetyl-CoA (EC 2.3.1.54)
   enzyme: pyruvate formate-lyase, encoded by pflB (b0903) + grcA (b2579); evidence: experimental, PMID 11444864
   enzyme: pyruvate formate-lyase, encoded by pflB (b0903); inhibited by phosphinate (irreversible), oxygen (irreversible), methacrylate (irreversible); Km pyruvate 2370 µM; evidence: experimental, PMID 4615902. Note: A coupled optical assay was used to measure pyruvate formate-lyase activity in the forward and reverse directions. The pH optimum in the forward direction was 7.8-8.5. Product inhibition by formate was shown to be competitive with coenzyme A as the varied substrate and non-competitive with pyruvate as the varied substrate [PMID 4615902].   Steady-state kinetic constants for the recombinant, wild-type enzyme from E. coli JM101 and several site-directed mutants have been determined. The Km value for wild-type is shown here [PMID 17341838].
   enzyme: pyruvate formate-lyase, encoded by tdcE (b3114); evidence: experimental, PMID 9484901, 9657990. Note: TdcE is shows approximately equal activity with both 2-oxobutanoate and pyruvate as substrates [PMID 9484901].
2. phosphate + acetyl-CoA <=> acetyl phosphate + coenzyme A (EC 2.3.1.8)
   enzyme: phosphate acetyltransferase, encoded by eutD (b2458); activated by pyruvate; Km acetyl phosphate 311.7 µM, coenzyme A 32.7 µM, acetyl-CoA 9.5 µM; evidence: experimental, PMID 21046341. Note: The acetyl-phosphate forming reaction is catalyzed at nearly 4-times lower rates that the acetyl-CoA forming reaction; however, differences in Km result in similar catalytic efficiency in both directions [PMID 21046341].
   enzyme: phosphate acetyltransferase, encoded by pta (b2297); activated by phosphoenolpyruvate, pyruvate; inhibited by ADP (noncompetitive), phosphoenolpyruvate, NADH (noncompetitive), ATP (noncompetitive), NADPH (noncompetitive), pyruvate, GTP, CTP, UTP, ITP, ADP-D-ribose; Km acetyl phosphate 900 µM, coenzyme A 67.2 µM, acetyl-CoA 44.9 µM, phosphate 2100 µM; evidence: experimental, PMID 21941, 6259116, 13535743, 20236319. Note: Purification and extensive characterization of the enzyme was reported from E. coli B [PMID 4312205, 4903502, 4305270].   The enzyme from E. coli K-12 has only recently been purified and characterized. The enzyme has an eight-fold lower kcat value for the acetylphosphate forming reaction. Km values for CoA and acetyl-CoA are S0.5 values rather than true Km values due to sigmoidal kinetics. Both pyruvate and phosphoenolpyruvate activate the enzyme in the direction of acetylphosphate synthesis and inhibit the enzyme in the direction of acetyl-CoA synthesis. The inhibitory effect of ATP and NADH is reversed in the presence of pyruvate or PEP [PMID 20236319].
3. acetyl phosphate + ADP <=> acetate + ATP (EC 2.7.2.15, 2.7.2.1)
   enzyme: acetate kinase, encoded by ackA (b2296); cofactors: Mg2+; inhibited by p-chloromercuribenzoate; evidence: experimental, PMID 185218. Note: Purification of the enzyme was first described from E. coli strain 4157 [PMID 13221579].
   enzyme: acetate kinase, encoded by purT (b1849); Km ATP 77.4 µM, acetate 3680 µM; evidence: experimental, PMID 8117714. Note: The kinetic parameters shown here were determined at pH 8.0 [PMID 8117714].

Genes (7): pflB, grcA, tdcE, eutD, pta, ackA, purT

The pathway described above is: pyruvate fermentation to acetate IV

Identifier: PWY-5485
Synonyms: pyruvic acid fermentation to acetic acid IV
Pathway class: Pyruvate Fermentation to Acetate
Part of: mixed acid fermentation
Sub-pathways: acetate and ATP formation from acetyl-CoA I
Linked pathways: pyruvate -> glycolysis I (from glucose 6-phosphate)
